MNXR130206: dipeptidyl-peptidase IV

Reaction: L-leucine (MNXM1106761) + His-Pro (MNXM1363647) = His-Pro-Leu (MNXM167920) + H2O (WATER)
Not balanced or not checked.
EC numbers: 3.4.14.5 (dipeptidyl-peptidase IV)

The same reaction in each source database:
- SABIO-RK 10991: H2O + His-Pro-Leu = L-Leucine + His-Pro
